# phenol-soluble modulin alpha 1/2
KEGG ortholog K20335
Symbol: psmA1_2

Pathways
- Quorum sensing (map02024)
